MNXR145170: reaction in the MetaNetX namespace

Reaction: 5 trans,octa-cis-decaprenyl phosphate (MNXM1371455) + Hexa arabinofuranoside (MNXM7419) = 5 Decaprenylphosphoryl-beta-D-arabinofuranose (MNXM1372588) + D-arabinose (MNXM544)
Not balanced or not checked.

The same reaction in each source database:
- BiGG HAS: 5 (E,E,E,E,E,E,E,Z,Z) decaprenyl phosphate + Hexa arabinofuranoside = D Arabinose C5H10O5 + 5 Decaprenylphosphoryl-beta-D-arabinofuranose
